MNXR115290: tRNA-intron lyase

Reaction: a tRNA intron with a 2',3'-cyclic phosphate and a 5'-hydroxyl terminus + an [RNA]-3'-ribonucleoside-2',3'-cyclophosphate + a 3'-half-tRNA molecule with a 5'-OH end = a polycistronic tRNA precursor
Not balanced or not checked.
Compounds:
- a tRNA intron with a 2',3'-cyclic phosphate and a 5'-hydroxyl terminus (MNXM22234; metacycM:tRNA-Introns)
- an [RNA]-3'-ribonucleoside-2',3'-cyclophosphate (MNXM727720; metacycM:Cyclic-Phosphate-Terminated-RNAs), C5H6O9P2*2, charge -2, SMILES [*]OP(=O)([O-])OC[C@H]1O[C@@H]([*])[C@@H]2OP(=O)([O-])O[C@@H]21
- a 3'-half-tRNA molecule with a 5'-OH end (MNXM729271; metacycM:Pre-tRNA-3-prime-half-molecules), C5H8O7P*2, charge -1, SMILES [*]OP(=O)([O-])O[C@H]1[C@@H](O)[C@H]([*])O[C@@H]1CO
- a polycistronic tRNA precursor (MNXM8462; metacycM:CPD0-2350), C10H14O16P3*4, charge -3, SMILES [*]OP(=O)([O-])OC[C@H]1O[C@@H]([*])[C@H](O)[C@@H]1OP(=O)([O-])OC[C@H]1O[C@@H]([*])[C@H](O)[C@@H]1OP(=O)([O-])O[*]
EC numbers: 4.6.1.16 (tRNA-intron lyase)

The same reaction in each source database:
- MetaCyc 3.1.27.9-RXN: a polycistronic tRNA precursor => a 5'-half-tRNA molecule with a 2',3'-cyclic phosphate end + a 3'-half-tRNA molecule with a 5'-OH end + a tRNA intron with a 2',3'-cyclic phosphate and a 5'-hydroxyl terminus
